Pathway: dTTP biosynthesis
Organism: Bradyrhizobium diazoefficiens (strain JCM 10833 / BCRC 13528 / IAM 13628 / NBRC 14792 / USDA 110)

Class: Pyrimidine metabolism

Member: Thymidylate synthase, gene thyA (bll6512), UniProt Q89G35, EC 2.1.1.45
  dUMP + (6R)-5,10-methylene-5,6,7,8-tetrahydrofolate = 7,8-dihydrofolate + dTMP [RHEA:12104]
  Location: Cytoplasm
  Evidence for the pathway: by sequence model
